A lipid-related gene of Arabidopsis thaliana (LIPID MAPS Proteome Database).

EC Number: 3.1.1.-
Similarity: Belongs to the 'GDSL' lipolytic enzyme family. {ECO:0000305}.
Subcellular Location: Secreted {ECO:0000305}.
BioCyc pathways: triacylglycerol degradation
GO function: hydrolase activity, acting on ester bonds (IEA)
GO process: lipid catabolic process (IEA)
GO component: apoplast (IDA); cell wall (IDA); chloroplast (IDA); chloroplast thylakoid (IDA)
Domains: Lipase, GDSL

Name of this entry: AT1G29670, GDSL esterase/lipase (Arabidopsis thaliana).